Kinetic measurements of one enzymatic reaction
Enterococcus faecalis: dihydroorotate dehydrogenase (fumarate) (EC 1.3.98.1), pyrDA (P59626). Source: A second dihydroorotate dehydrogenase (Type A) of the human pathogen Enterococcus faecalis: expression, purification, and steady-state kinetic mechanism (PMID 10775458).
  forward direction; rate law Ping Pong; recombinant; pH 7.5, 25 °C; concentration(Fumarate) 0 to 0.0002 M, kcat 13.5 ± 1 s^-1, concentration(L-Dihydroorotate) 3e-05 to 0.0002 M, Km(L-Dihydroorotate) 2.82e-05 ± 9e-07 M, kcat/Km(L-Dihydroorotate) 4.9e+06 ± 1.1e+06 M^-1 s^-1
  forward direction; rate law Ping Pong; recombinant; pH 7.5, 25 °C; concentration(L-Dihydroorotate) 0.0002 M, Km(Fumarate) 0.0002 M, kcat 22 s^-1
Escherichia coli: dihydroorotate dehydrogenase (fumarate) (EC 1.3.98.1). Source: The activity of Escherichia coli dihydroorotate dehydrogenase is dependent on a conserved loop identified by sequence homology, mutagenesis, and limited proteolysis (PMID 10074342).
  forward direction; cofactor Riboflavin-5-phosphate; concentration(Fumarate) 0.0005 M, concentration(L-Dihydroorotate) 0.0005 M, specific enz. activity 1.833e-05 ± 3.333e-06 mol s^-1 g^-1
Lactococcus lactis: dihydroorotate dehydrogenase (fumarate) (EC 1.3.98.1). Source: The activity of Escherichia coli dihydroorotate dehydrogenase is dependent on a conserved loop identified by sequence homology, mutagenesis, and limited proteolysis (PMID 10074342).
  forward direction; cofactor Riboflavin-5-phosphate
Lactococcus lactis subsp. lactis: dihydroorotate dehydrogenase (fumarate) (EC 1.3.98.1), pyrDA (Q9CFC9). Source: Lactococcus lactis dihydroorotate dehydrogenase A mutants reveal important facets of the enzymatic function (PMID 12732650).
  forward direction; recombinant; pH 8, 25 °C; concentration(L-Dihydroorotate) 5e-05 to 0.001 M, concentration(Fumarate) 0.005 M, Km(L-Dihydroorotate) 1.8e-05 ± 4e-06 M
  forward direction
  forward direction; recombinant; pH 8, 25 °C; Km(Fumarate) 0.00025 ± 5e-05 M, concentration(L-Dihydroorotate) 0.001 M, concentration(Fumarate) 0.00025 to 0.005 M
Saccharomyces cerevisiae: dihydroorotate dehydrogenase (fumarate) (EC 1.3.98.1), URA1 (P28272). Source: Catalytic properties of dihydroorotate dehydrogenase from Saccharomyces cerevisiae: studies on pH, alternate substrates, and inhibitors (PMID 10871048).
  forward direction; rate law Michaelis-Menten; pH 7.5, 25 °C; concentration(L-Dihydroorotate) 0 to 0.002 M, Km(L-Dihydroorotate) 8.4e-06 ± 2e-07 M, kcat/Km(L-Dihydroorotate) 3e+06 ± 2e+05 M^-1 s^-1, concentration(Fumarate) 0.002 M, kcat 25 ± 1 s^-1
  forward direction; rate law Michaelis-Menten; pH 7.5, 25 °C; kcat 23 ± 0.6 s^-1, concentration(L-Dihydroorotate) 0.001 M, Km(Fumarate) 4.5e-05 ± 3e-06 M, kcat/Km(Fumarate) 5.1e+05 ± 3e+04 M^-1 s^-1, concentration(Fumarate) 0 to 0.002 M
Saccharomyces cerevisiae: dihydroorotate dehydrogenase (fumarate) (EC 1.3.98.1), URA1 (P28272). Source: Two different dihydroorotate dehydrogenases from yeast Saccharomyces kluyveri (PMID 15196933).
  forward direction; rate law Michaelis-Menten; recombinant; pH 8, 30 °C; concentration(L-Dihydroorotate) 0 to 0.001 M, kcat 2.1 s^-1, kcat/Km(L-Dihydroorotate) 1.1e+05 M^-1 s^-1, concentration(Fumarate) 0.001 M, Km(L-Dihydroorotate) 2e-05 ± 1.9e-06 M, Vmax 5.667e-05 ± 1.333e-05 mol s^-1 g^-1
  forward direction; rate law Michaelis-Menten; recombinant; pH 8, 30 °C; concentration(Fumarate) 0 to 0.001 M, Km(Fumarate) 0.000115 ± 1.3e-05 M, Vmax 6.333e-05 ± 1.667e-06 mol s^-1 g^-1, kcat 2.3 s^-1, kcat/Km(Fumarate) 2e+04 M^-1 s^-1, concentration(L-Dihydroorotate) 0.001 M
  forward direction; inhibited by 3,4-Dihydroxybenzoate; rate law Competitive inhibition; recombinant; pH 8, 30 °C; Km(L-Dihydroorotate) 2e-05 ± 1.9e-06 M, Vmax 5.667e-05 ± 1.333e-05 mol s^-1 g^-1, concentration(3,4-Dihydroxybenzoate) 0 to 0.006 M, concentration(L-Dihydroorotate) 1e-06 to 0.001 M, concentration(Fumarate) 0.001 M, Ki(3,4-Dihydroxybenzoate) 0.000381 ± 0.00011 M
  forward direction; inhibited by 3,5-Dihydroxybenzoate; rate law Competitive inhibition; recombinant; pH 8, 30 °C; Vmax 5.667e-05 ± 1.333e-05 mol s^-1 g^-1, Ki(3,5-Dihydroxybenzoate) 0.000327 ± 9.8e-05 M, concentration(Fumarate) 0.001 M, concentration(L-Dihydroorotate) 1e-06 to 0.001 M, Km(L-Dihydroorotate) 2e-05 ± 1.9e-06 M, concentration(3,5-Dihydroxybenzoate) 0 to 0.003 M
Saccharomyces kluyveri: dihydroorotate dehydrogenase (fumarate) (EC 1.3.98.1), URA1 (Q7Z892). Source: Two different dihydroorotate dehydrogenases from yeast Saccharomyces kluyveri (PMID 15196933).
  forward direction; rate law Michaelis-Menten; recombinant; pH 8, 30 °C; Km(L-Dihydroorotate) 2.04e-05 ± 2.1e-06 M, kcat/Km(L-Dihydroorotate) 1.3e+05 M^-1 s^-1, concentration(L-Dihydroorotate) 0 to 0.001 M, kcat 2.6 s^-1, Vmax 7.167e-05 ± 1.667e-06 mol s^-1 g^-1, concentration(Fumarate) 0.001 M
  forward direction; rate law Michaelis-Menten; recombinant; pH 8, 30 °C; concentration(L-Dihydroorotate) 0.001 M, concentration(Fumarate) 0 to 0.001 M, Km(Fumarate) 4.16e-05 ± 7.4e-06 M, Vmax 7.5e-05 ± 3.333e-06 mol s^-1 g^-1, kcat 2.7 s^-1, kcat/Km(Fumarate) 6.4e+04 M^-1 s^-1
  forward direction; inhibited by 3,4-Dihydroxybenzoate; rate law Competitive inhibition; recombinant; pH 8, 30 °C; Vmax 7.167e-05 ± 1.667e-06 mol s^-1 g^-1, concentration(3,4-Dihydroxybenzoate) 0 to 0.006 M, concentration(L-Dihydroorotate) 1e-06 to 0.001 M, Ki(3,4-Dihydroxybenzoate) 9.8e-05 ± 2.2e-05 M, concentration(Fumarate) 0.001 M, Km(L-Dihydroorotate) 2.04e-05 ± 2.1e-06 M
  forward direction; inhibited by 3,5-Dihydroxybenzoate; rate law Competitive inhibition; recombinant; pH 8, 30 °C; Ki(3,5-Dihydroxybenzoate) 0.000115 ± 4.2e-05 M, concentration(L-Dihydroorotate) 1e-06 to 0.001 M, concentration(3,5-Dihydroxybenzoate) 0 to 0.006 M, Km(L-Dihydroorotate) 2.04e-05 ± 2.1e-06 M, concentration(Fumarate) 0.001 M, Vmax 7.167e-05 ± 1.667e-06 mol s^-1 g^-1

Reaction: Fumarate + L-Dihydroorotate <-> Succinate + Orotate (SABIO-RK)